Pathway figure: Normal tryptophan synthesis pathway
Paper: Tryptophan metabolism and ischemic stroke: An intricate balance. Chongjie Yao, et al. Neural Regen Res. 2026 Feb;21(2). PMC12220693, F1
Automatic matches of the figure's words to Homo sapiens gene names (unchecked): AFMID, KMO, KYNU, AANAT, ASMT, QPRT

Caption: Normal tryptophan synthesis pathway.The metabolism of tryptophan is mainly performed through the kynurenine metabolic pathway (①) and the 5-HT metabolic pathway (②), while a small portion of tryptophan is metabolized through the indole pathway (③, mainly in the intestine, which will not be elaborated in this review). Created with BioRender.com. 3-HAO: 3-Hydroxyphthalamidobenzoic acid 3,4-dioxygenase; AADC: aromatic acid decarboxylase; AANAT: arylalkylamine N-acetyltransferase; AFMID: arylformamidase; ASMT: N-acetylserotonin O-methyltransferase; IDO: indolamine 2,3-dioxygenase; KATs: kynurenine aminotransferases; KMO: kynurenine 3-monooxygenase; KYNU: kynureninase; MAO: monoamine oxidase; NAD: nicotinamide adenine dinucleotide; QPRT: phosphoribosyltransferase; TDO: tryptophan 2,3-dioxygenase; TPH: Trp hydroxylase
